Pathway figure: RegA regulation by differential degradation
Paper: Regulated protein degradation controls PKA function and cell-type differentiation in Dictyostelium. Sudhasri Mohanty, et al. Genes Dev. 2001 Jun 1;15(11):1435-1448. PMC312710, F8
Possible Homo sapiens genes, matched automatically to the figure's text: GER, UBC, SKP1

Caption: Model of RegA regulation by differential degradation. RegA is a key regulator as it controls, in part, the concentration of intracellular cAMP. RegA is differentially degraded via a pathway that requires the F-box/WD40-repeat-containing protein FbxA and the cullin CulA. The pathway requires ERK2, a MAP kinase activated through the cAMP receptor. We propose that ERK2-mediated phosphorylation of RegA (circled P) targets RegA's interaction with FbxA and the ubiquitination machinery that includes CulA. In addition, RegA's PDE activity is positively regulated by a His kinase two-component phosphorelay pathway (boxed P) (, ). The His kinase (generic) is shown as a transmembrane protein with a His kinase domain and a response regulator-motif Asp residue, as is the case with known Dictyostelium His kinases (; ). It transfers the phosphate (boxed P) to a His residue on RdeA, which transfers it to a receiving Asp in the response regulatory domain of RegA, stimulating its activity (, ). Whereas the His kinase is not specified, the one with a knockout phenotype consistent with this model is (). RegA PDE activity may be negatively regulated by two-component system pathways during culmination (,). ERK2 may also negatively regulate RegA PDE enzymatic activity during the aggregation stage of development through its direct phosphorylation (A. Kuspa, pers. comm.). This is indicated in the model by the broken line with a bar at the end. It is not known whether ERK2 phosphorylates RegA at different sites or the same sites for these two different modes of regulation.
